FADH2 (cpd00982) in ModelSEED biochemistry

formula C27H33N9O15P2, charge -2, mass 785.0; SMILES Cc1cc2c(cc1C)N(C[C@H](O)[C@H](O)[C@H](O)COP(=O)([O-])OP(=O)([O-])OC[C@H]1O[C@@H](n3cnc4c(N)ncnc43)[C@H](O)[C@@H]1O)c1[nH]c(=O)[nH]c(=O)c1N2; InChIKey YPZRHBJKEMOYQH-UYBVJOGSSA-L

Synonyms: (2R,3S,4S)-5-{7,8-dimethyl-2,4-dioxo-1H,2H,3H,4H,5H,10H-benzo[g]pteridin-10-yl}-2,3,4-trihydroxypentyl ({[(2R,3S,4R,5R)-5-(6-amino-9H-purin-9-yl)-3,4-dihydroxyoxolan-2-yl]methyl phosphonato}oxy)phosphonate; 1,5-dihydro-FAD; 1,5-dihydro-FAD dianion; 1,5-dihydro-FAD(2-); FADH2 dianion; Flavin adenine dinucleotide reduced; Flavinadeninedinucleotidereduced; adenosine 5'-(3-{D-ribo-5-[7,8-dimethyl-2,4-dioxo-1,3,4,5-tetrahydrobenzo[g]pteridin-10(2H)-yl]-2,3,4-trihydroxypentyl} diphosphate)

KEGG C01352; MetaCyc FADH2; ChEBI 58307; BiGG fadh2

Formed in:
- FAD + Sucrose <=> FADH2 + 3-Ketosucrose (rxn00580, EC 1.1.99.13)
- FAD + LACT <=> FADH2 + 3-Ketolactose (rxn01229, EC 1.1.99.13)
- FAD + GLCN <=> 2-Dehydro-D-gluconate + FADH2 (rxn01279, EC 1.1.99.3)
- H2O + FAD + Betaine aldehyde <=> H+ + BET + FADH2 (rxn01869, EC 1.1.99.1)
- FAD + Sorbitol <=> L-Sorbose + FADH2 (rxn02092, EC 1.1.99.21)
- FAD + 2-Hydroxyglutarate <=> 2-Oxoglutarate + FADH2 (rxn02519, EC 1.1.99.2)
- 2 H2O + ATP + NAD + CoA + FAD + Melilotate <=> NADH + PPi + AMP + Acetyl-CoA + 2 H+ + SALC + FADH2 (rxn03826)
- NADPH + O2 + FAD + 3 H+ + Styrene => H2O + NADP + FADH2 + Styrene oxide (rxn06921, EC 1.14.13.-)
- ATP + NAD + CoA + FAD + Melilotate => NADH + PPi + AMP + Acetyl-CoA + H+ + SALC + FADH2 (rxn06930)
- FAD + L-Prolyl-[pcp] <=> H+ + FADH2 + 2-Pyrroline-2-carboxyl-[pcp] (rxn07151)
- H2O + FAD + D-Alanine <=> NH3 + Pyruvate + FADH2 (rxn08291, EC 1.4.99.1)
- NADH + FAD + H+ <=> NAD + FADH2 (rxn08458, EC 1.5.1.37)
- NADPH + FAD + H+ <=> NADP + FADH2 (rxn08459, EC 1.5.1.30, 1.5.1.45)
- FAD + Choline <=> Betaine aldehyde + FADH2 (rxn10062, EC 1.1.99.1)
- 6 H2O + ATP + 6 NAD + 7 CoA + 6 FAD + Myristic acid <=> 6 NADH + PPi + AMP + 7 Acetyl-CoA + 6 H+ + 6 FADH2 (rxn10105)
- 8 H2O + ATP + 8 NAD + 9 CoA + 7 FAD + octadecenoate <=> 8 NADH + PPi + AMP + 9 Acetyl-CoA + 8 H+ + 7 FADH2 (rxn10643)
- 7 H2O + ATP + 7 NAD + 8 CoA + 6 FAD + hexadecenoate <=> 7 NADH + PPi + AMP + 8 Acetyl-CoA + 7 H+ + 6 FADH2 (rxn10663)
- H2O + FAD + 2-Oxoglutarate => CO2 + Succinate + FADH2 (rxn11004)
- FAD + 2-Methylbutyryl-CoA <=> FADH2 + tigyl-CoA (rxn11035)
- FAD + an acyl-CoA(n) <=> FADH2 + a trans-enoyl-CoA(n) (rxn11061)
- ATP + 7 NAD + 7 CoA + 7 FAD + myristic <=> 7 NADH + PPi + AMP + 7 Acetyl-CoA + 7 H+ + 7 FADH2 (rxn11302)
- ATP + 8 NAD + 8 CoA + 8 FAD + Palmitate => 8 NADH + PPi + AMP + 8 Acetyl-CoA + 8 H+ + 8 FADH2 (rxn11305)
- ATP + 9 NAD + 9 CoA + 9 FAD + ocdca => 9 NADH + PPi + AMP + 9 Acetyl-CoA + 9 H+ + 9 FADH2 (rxn11308)
- FAD + H+ + 2-Methylbutyryl-CoA <=> FADH2 + M_2Methyl_but_2_enoyl_CoA (rxn11384)
- FAD + M_Isobutyryl_CoA <=> FADH2 + M_Methylacrylyl_CoA (rxn11390)
- FAD + 3,4-dihydroxyphenylpropionyl-coa <=> H+ + Caffeoyl-CoA + FADH2 (rxn12228)
- FAD + 9-carboxynonanoyl-coa <=> FADH2 + trans-9-carboxynon-2-enoyl-coa (rxn12253)
- FAD + 2 H+ + 7-carboxyheptanoyl-coa <=> FADH2 + trans-7-carboxyhept-2-enoyl-coa (rxn12261)
- FAD + Myristoyl-CoA <=> FADH2 + (2E)-Tetradecenoyl-[acp] (rxn12266)
- FAD + cis-tetradec-4-enoyl-coa <=> FADH2 + trans,cis-tetradec-2,4-enoyl-coa (rxn12270)
- FAD + cis-hexadec-7-enoyl-coa <=> FADH2 + trans,cis-hexadec-2,7-enoyl-coa (rxn12275)
- FAD + cis-octadec-9-enoyl-coa <=> FADH2 + trans,cis-octadec-2,9-enoyl-coa (rxn12281)
- FAD + Pentanoyl-CoA <=> FADH2 + trans-pent-2-enoyl-coa (rxn12286)
- H2O + FAD + Dimethylglycine <=> Formaldehyde + Sarcosine + FADH2 (rxn12739, EC 1.5.99.2)
- FAD [inside] + GLCN [outside] <=> 2-Dehydro-D-gluconate [outside] + FADH2 [inside] (rxn12740)
- 7 H2O + ATP + 7 NAD + 8 CoA + 7 FAD + heptadecanoate (C17:0) <=> 7 NADH + PPi + AMP + 7 Acetyl-CoA + 7 H+ + Propionyl-CoA + 7 FADH2 (rxn13472)
- FAD + L-Aspartate + Glycerone-phosphate => 2 H2O + Phosphate + H+ + FADH2 + Quinolinate (rxn13812)
- FAD + GLCN <=> FADH2 + 2-Keto-D-gluconic acid (rxn14117)
- FAD + 2 H+ + 2 e- <=> FADH2 (rxn20770)
- FAD + (S)-Scoulerine <=> 2 H+ + FADH2 + dehydroscoulerine (rxn21195, EC 1.21.3.-)
- FAD + L-Tryptophan + H+ + Cl- <=> FADH2 + 5-chloro-L-tryptophan (rxn21402, EC 1.3.98.-)
- FAD + 4 H+ + 2-Methylbutyryl-CoA <=> FADH2 + tiglyl-CoA (rxn27498, EC 1.3.99.12)
- FAD + ACYL-COA + Saturated-Fatty-Acyl-CoA <=> FADH2 + D2-ENOYL-COA (rxn27676, EC 1.3.99.3)
- 5 H2O + ATP + 5 NAD + 6 CoA + 5 FAD + ddca <=> 5 NADH + PPi + AMP + 6 Acetyl-CoA + 5 H+ + 5 FADH2 (rxn30478)
- 5 H2O + ATP + 5 NAD + 6 CoA + 5 FAD + Tridecanoate <=> 5 NADH + PPi + AMP + 5 Acetyl-CoA + 5 H+ + Propionyl-CoA + 5 FADH2 (rxn30479)
- FAD + DL-Glyceryl 1-phosphate <=> Glycerone-phosphate + FADH2 (rxn30880)
- FADH2 [inside] <=> FADH2 [outside] (rxn31570)
- FAD + 5alpha-Cholesta-7,24-dien-3beta-ol <=> FADH2 + 7-Dehydrodesmosterol (rxn34597)
- H2O + FAD + CO <=> CO2 + H+ + FADH2 (rxn35273)
- FAD + DPR <=> FADH2 + DPX (rxn40012, EC 1.1.98.3)
- H2O + FAD + 2-hydroxy-3-oxopropanoyl-ACP <=> H+ + FADH2 + Hydroxymalonyl-ACP (rxn41821, EC 1.2.98.-)
- H2O + FAD + 2-aminomalonyl-semialdehyde-PCP <=> FADH2 + Aminomalonyl-PCP (rxn42195)
- FAD + (3E,5E,7E,10R,12R,13E,16R,17R,18S,22S)-22-ethyl-10,12,16,18-tetrahydroxy-17-methyl-1-oxacyclodocosa-3,5,7,13-tetraen-2-one <=> FADH2 + (3E,5E,7E,10R,12R,13E,17R,18S,22S)-22-ethyl-10,12,18-trihydroxy-17-methyl-1-oxacyclodocosa-3,5,7,13-tetraene-2,16-dione (rxn43342)
- FAD + 2-HYDROXYGLUTARIC_ACID <=> 2-Oxoglutarate + FADH2 (rxn43543)
- FAD + H+ + 1'-carboxy-chondrochloren B <=> CO2 + FADH2 + chondrochloren B (rxn44320, EC 4.1.1.M3)
- H2O + FAD + Aldehydes <=> FADH2 + Carboxylates (rxn44740, EC 1.2.99.7)
- H2O + FAD + tRNA-containing-5-CarbMeAminome-2-ThioU <=> Glyoxalate + FADH2 + tRNA-Containing-5AminoMe-2-ThioUrdines (rxn45972)
- FAD + H+ + 1'-carboxy-chondrochloren A <=> CO2 + FADH2 + chondrochloren A (rxn46432)
- FAD + H+ + Decanoyl-ACP <=> FADH2 + 23-dehydro-decanoyl-HmqF-Proteins (rxn46737)
- FAD + (1S,2Z)-5-amino-1-(3-{3-[(1E)-prop-1-en-1-yl]oxiran-2-yl}oxiran-2-yl)pent-2-en-1-ol <=> FADH2 + 2-(3-{3-[(1E)-prop-1-en-1-yl]oxiran-2-yl}oxiran-2-yl)-5,6-dihydro-1H-pyridin-2-ol (rxn47057)
- H2O + FAD + (2S,3R)-4-(2-aminophenyl)-2-amino-3-hydroxy-4-oxobutanoate <=> 2 H+ + FADH2 + (2S,3R)-2-[(2-aminophenyl)amino]-3-carboxy-3-hydroxypropanoate (rxn47935, EC 2.6.99.-)
- FAD + a 2,3-saturated acyl-CoA <=> FADH2 + a (2E)-enoyl-CoA (rxn51965)
- NADPH + 2 H+ + Rifamycin + FADH2-C4alpha-hydroperoxide <=> H2O + NADP + FADH2 + rifamycin SV hemiaminal (rxn54512)
- NADH + 2 H+ + Rifamycin + FADH2-C4alpha-hydroperoxide <=> H2O + NAD + FADH2 + rifamycin SV hemiaminal (rxn54528)
- NADPH + Rifampin + FADH2-C4alpha-hydroperoxide <=> H2O + NADP + FADH2 + rifampicin hemiaminal (rxn54530)
- NADH + Rifampin + FADH2-C4alpha-hydroperoxide <=> H2O + NAD + FADH2 + rifampicin hemiaminal (rxn54534)
- 2 FAD + 2 H+ + 2 Cl- + (+)-premalbrancheamide <=> 2 FADH2 + (+)-malbrancheamide (rxn55233)
- FAD + H+ + Cl- + (+)-premalbrancheamide <=> FADH2 + (+)-malbrancheamide B (rxn55236)
- FAD + H+ + Cl- + (+)-premalbrancheamide <=> FADH2 + (+)-isomalbrancheamide B (rxn55237)
- FAD + H+ + Cl- + (+)-malbrancheamide B <=> FADH2 + (+)-malbrancheamide (rxn55238)
- FAD + H+ + Cl- + (+)-isomalbrancheamide B <=> FADH2 + (+)-malbrancheamide (rxn55239)
- FAD + H+ + HBr + (+)-premalbrancheamide <=> FADH2 + (+)-malbrancheamide C (rxn55242)
- FAD + H+ + HBr + (+)-premalbrancheamide <=> FADH2 + (+)-isomalbrancheamide C (rxn55314)
- FAD + H+ + HBr + (+)-malbrancheamide B <=> FADH2 + (+)-malbrancheamide D (rxn55315)
- FAD + H+ + HBr + (+)-isomalbrancheamide B <=> FADH2 + (+)-isomalbrancheamide D (rxn55316)
- FAD + H+ + 3,6-dichloropyridine-2,5-diol <=> FADH2 + 3,6-dichloropyridine-2,5-dione (rxn57142)
- H2O + FAD + L-3-oxoalanyl-[L-seryl-carrier protein ClbE] <=> FADH2 + aminomalonyl-[L-seryl-carrier protein ClbE] (rxn57980)
- FAD [inside] + 3 H+ [inside] + 2 e- [outside] <=> FADH2 [inside] (rxn59167)
Consumed in:
- Fumarate + FADH2 => FAD + Succinate (rxn00288, EC 1.3.99.1)
- Glycerone-phosphate + FADH2 => FAD + Glycerol-3-phosphate (rxn00616, EC 1.1.5.3, 1.1.99.5)
- Acrylyl-CoA + FADH2 => FAD + Propionyl-CoA (rxn00673, EC 1.3.99.3)
- Crotonyl-CoA + FADH2 => FAD + Butyryl-CoA (rxn00872, EC 1.3.3.6, 1.3.8.1)
- 5-10-Methylenetetrahydrofolate + FADH2 <=> FAD + 5-Methyltetrahydrofolate (rxn00909, EC 1.5.1.20, 1.7.99.5)
- Oxaloacetate + FADH2 => FAD + L-Malate (rxn00935, EC 1.1.5.4)
- FADH2 + (2E)-Hexadecenoyl-CoA => FAD + Palmitoyl-CoA (rxn00946, EC 1.3.3.6, 1.3.8.9)
- H+ + delta1-Piperideine-6-L-carboxylate + FADH2 => FAD + L-Pipecolate (rxn01581, EC 1.5.99.3)
- CO2 + Crotonyl-CoA + FADH2 => FAD + H+ + Glutaryl-CoA (rxn01802, EC 1.3.99.7)
- H+ + (CH3)3NO + FADH2 => H2O + FAD + (CH3)3N (rxn01862, EC 1.6.6.9)
- FADH2 + Methacrylyl-CoA => FAD + Isobutyryl-CoA (rxn01924, EC 1.3.8.-)
- Sphingoid + FADH2 => FAD + Sphinganine (rxn02135, EC 1.3.99.-)
- FADH2 + Tiglyl-CoA => FAD + 2-Methylbutyryl-CoA (rxn02270, EC 1.3.99.12)
- H+ + FADH2 + 3-Hydroxy-L-1-pyrroline-5-carboxylate => FAD + trans-4-Hydroxy-L-proline (rxn02359, EC 1.5.-.-)
- FADH2 + (2E)-Octenoyl-CoA => FAD + Octanoyl-CoA (rxn02679, EC 1.3.3.6, 1.3.99.-)
- FADH2 + (2E)-Dodecenoyl-CoA => FAD + Lauroyl-CoA (rxn02720, EC 1.3.3.6, 1.3.99.-)
- FADH2 + Chenodiol => H2O + FAD + Lithocholate (rxn02797, EC 1.17.99.5)
- FADH2 + (2E)-Tetradecenoyl-CoA => FAD + Myristoyl-CoA (rxn02803, EC 1.3.3.6, 1.3.99.-)
- FADH2 + 3-Ketosphingosine => FAD + 3-Dehydrosphinganine (rxn02863)
- FADH2 + Dimethylacryloyl-CoA => FAD + Isovaleryl-CoA (rxn02866, EC 1.3.8.4, 1.3.99.10)
- FADH2 + 3alpha,7alpha-Dihydroxy-5beta-cholest-24-enoyl-CoA => FAD + 3alpha,7alpha-Dihydroxy-5beta-cholestanoyl-CoA (rxn03129, EC 1.3.99.-)
- FADH2 + 3alpha,7alpha,12alpha-Trihydroxy-5beta-cholest-24-enoyl-CoA => FAD + 3alpha,7alpha,12alpha-Trihydroxy-5beta-cholestanoyl-CoA (rxn03148, EC 1.3.99.-)
- FADH2 + (2E)-Hexenoyl-CoA => FAD + Hexanoyl-CoA (rxn03251, EC 1.3.3.6, 1.3.8.1)
- FADH2 + (2E)-Decenoyl-CoA => FAD + Decanoyl-CoA (rxn03253, EC 1.3.3.6, 1.3.99.-)
- 5-10-Methylenetetrahydrofolate + dUMP + FADH2 => FAD + Tetrahydrofolate + dTMP (rxn04464, EC 2.1.1.148)
- FADH2 + 5-Carboxy-2-pentenoyl-CoA => FAD + Adipyl-CoA (rxn04752, EC 1.3.99.-)
- Cholate + FADH2 => H2O + FAD + Deoxycholate (rxn04997, EC 1.17.99.5)
- FADH2 + Iminoaspartate => FAD + L-Aspartate (rxn05227)
- FADH2 + Menaquinone 7 <=> FAD + mql7 (rxn05749)
- 3 O2 + FADH2 + Hemoglobin <=> 3 H2O + FAD + CO + Biliverdin + Fe+3 + Globin (rxn06455, EC 1.14.99.3)
- 5-10-Methylenetetrahydrofolate + FADH2 + tRNA UpsiC <=> FAD + Tetrahydrofolate + tRNA TpsiC (rxn06459, EC 2.1.1.74)
- FADH2 => FAD + 2 H+ (rxn07077, EC 1.1.99.13)
- FADH2 + trans-2-Enoyl-OPC8-CoA => FAD + OPC8-CoA (rxn07678, EC 1.3.3.6)
- FADH2 + trans-2-Enoyl-OPC6-CoA => FAD + OPC6-CoA (rxn07682, EC 1.3.3.6)
- FADH2 + trans-2-Enoyl-OPC4-CoA => FAD + OPC4-CoA (rxn07686, EC 1.3.3.6)
- FADH2 + (2E,6Z,9Z,12Z,15Z,18Z,21Z)-Tetracosahepta-2,6,9,12,15,18,21-enoyl- CoA => FAD + (6Z,9Z,12Z,15Z,18Z,21Z)-Tetracosahexaenoyl-CoA (rxn07724, EC 1.3.3.6)
- FADH2 + (2E,6Z,9Z,12Z,15Z,18Z)-Tetracosahexa-2,6,9,12,15,18-enoyl-CoA => FAD + (6Z,9Z,12Z,15Z,18Z)-Tetracosapentaenoyl-CoA (rxn07740, EC 1.3.3.6)
- FADH2 + (2E)-5-Methylhexa-2,4-dienoyl-CoA => FAD + 5-Methylhex-4-enoyl-CoA (rxn07881, EC 1.3.99.-)
- FADH2 + (2E)-Octadecenoyl-CoA => FAD + strcoa (rxn08053, EC 1.3.99.3)
- FADH2 + 2 Aerobactin <=> FAD + 2 H+ + 2 Fe+2 + 2 aerobactin minus Fe3 (rxn08145)
- FADH2 + 2 coprogen => FAD + 2 H+ + 2 Fe+2 + 2 coprogen unloaded (no Fe(III)) (rxn08247)
- FADH2 + 2 Fe(III)hydroxamate <=> FAD + 2 H+ + 2 Fe+2 + 2 Fe(III)hydoxamate, unloaded (rxn08485)
- FADH2 + 2 Fe+3 => FAD + 2 H+ + 2 Fe+2 (rxn08491)
- 4 H+ + FADH2 + 2 Ferrichrome => FAD + 2 Fe+2 + 2 Ferrichrome minus Fe(III) (rxn08495)
- FADH2 + 2 Fe-enterochlin => FAD + 2 H+ + 2 Enterobactin + 2 Fe+2 (rxn08503)
- 4 H+ + FADH2 + 2 Ferroxamine <=> FAD + 2 Fe+2 + 2 ferroxamine minus Fe(3) (rxn08511)
- H+ + FADH2 + 1-Pyrroline-5-carboxylate => FAD + L-Proline (rxn09188, EC 1.5.99.8)
- FADH2 [inside] + Iminoaspartate [outside] => FAD [inside] + L-Aspartate [outside] (rxn09483)
- FADH2 + Ubiquinone-6 => FAD + Ubiquinol-6 (rxn09522)
- Fumarate [outside] + FADH2 [inside] => FAD [inside] + Succinate [outside] (rxn09753)
- NADH + H+ + Acetoacetyl-CoA + FADH2 => H2O + NAD + FAD + Butyryl-CoA (rxn10074)
- 7 NADH + PPi + AMP + 8 Acetyl-CoA + 7 H+ + 7 FADH2 => 7 H2O + ATP + 7 NAD + 8 CoA + 7 FAD + Palmitate (rxn10104)
- 8 NADH + PPi + AMP + 9 Acetyl-CoA + 8 H+ + 8 FADH2 => 8 H2O + ATP + 8 NAD + 9 CoA + 8 FAD + ocdca (rxn10106)
- FADH2 + Ubiquinone-8 => FAD + Ubiquinol-8 (rxn10126)
- FADH2 + Menaquinone6 <=> FAD + Menaquinol6 (rxn10981)
- 2 H+ [outside] + FADH2 [inside] + mql7 [inside] <=> FAD [inside] + 2 H+ [inside] + Menaquinol [inside] (rxn11093)
- Glyoxalate + FADH2 => FAD + Glycolate (rxn11933, EC 1.1.99.14)
- APS + FADH2 => FAD + AMP + H+ + Sulfite (rxn11934, EC 1.8.99.2)
- FADH2 + Q <=> FAD + QH2 (rxn12212)
- FADH2 + 6-Carboxyhex-2-enoyl-CoA => FAD + Pimeloyl-CoA (rxn12249)
- FADH2 + Glutaconyl-1-CoA => FAD + Glutaryl-CoA (rxn12264)
- Pyruvate + FADH2 => FAD + D-Lactate (rxn12293)
- Glycerone-phosphate [outside] + FADH2 [inside] => FAD [inside] + Glycerol-3-phosphate [outside] (rxn12986)
- FADH2 + Ubiquinone-9 => FAD + Ubiquinol-6 (rxn13083)
- L-Glutamate5-semialdehyde + FADH2 => H2O + FAD + L-Proline (rxn13895)
- 4-Aminobutanal + 1,3-Propanediamine + FADH2 => H2O + FAD + Spermidine (rxn13906)
- FADH2 + Q <=> FAD + Ubiquinol-8 (rxn13907)
- O2 + FADH2 + 2-heptyl-4-quinolone <=> H2O + FAD + 2-heptyl-3-hydroxy-4-quinolone (rxn13925)
- 2-Oxoglutarate + FADH2 => FAD + (R)-2-Hydroxyglutarate (rxn15407, EC 1.1.99.2)
- 2-Oxoglutarate + FADH2 => FAD + (S)-2-Hydroxyglutarate (rxn15408, EC 1.1.99.2)
- FADH2 + 3alpha,7alpha,12alpha-Trihydroxy-5beta-cholest-24-enoyl-CoA => FAD + (25R)-3alpha,7alpha,12alpha-Trihydroxy-5beta-cholestan-26-oyl-CoA (rxn15479, EC 1.3.99.-)
- FADH2 + 3alpha,7alpha,12alpha-Trihydroxy-5beta-cholest-24-enoyl-CoA => FAD + (25S)-3alpha,7alpha,12alpha-Trihydroxy-5beta-cholestan-26-oyl-CoA (rxn15480, EC 1.3.99.-)
- O2 + Anthranilate + FADH2 => H2O + FAD + 3-Hydroxyanthranilate (rxn16359, EC 1.14.14.8)
- O2 + L-Tryptophan + H+ + Cl- + FADH2 => 2 H2O + FAD + 7-Chloro-L-tryptophan (rxn16414, EC 1.14.14.7, 1.14.19.9)
- 4 FADH2 + 4,4'-Diapolycopene => 4 FAD + Dehydrosqualene (rxn16536, EC 1.3.8.2)
- FADH2 + 4,4'-Diapophytofluene => FAD + Dehydrosqualene (rxn16565, EC 1.3.8.2)
- FADH2 + 4,4'-Diapo-zeta-carotene => FAD + 4,4'-Diapophytofluene (rxn16592, EC 1.3.8.2)
- FADH2 + 4,4'-Diaponeurosporene => FAD + 4,4'-Diapo-zeta-carotene (rxn16593, EC 1.3.8.2)
- FADH2 + 4,4'-Diapolycopene => FAD + 4,4'-Diaponeurosporene (rxn16594, EC 1.3.8.2)
- 5-10-Methylenetetrahydrofolate + FADH2 + tRNA-with-uridine-54 <=> FAD + Tetrahydrofolate + tRNA-with-ribothymidine-54 (rxn17435, EC 2.1.1.74)
- O2 + 2 H+ + FADH2 + 2,4,6-Trichlorophenol => H2O + FAD + Cl- + 2,6-Dichlorohydroquinone (rxn20840)
- O2 + H+ + FADH2 + 2,6-Dichlorohydroquinone => H2O + FAD + Cl- + 6-Chlorohydroxyquinol (rxn20841)
- O2 + H+ + FADH2 + 2,4,5-Trichlorophenol => H2O + FAD + Cl- + 2,5-Dichlorohydroquinone (rxn20878, EC 1.14.14.-)
- O2 + FADH2 + 2,5-DCHQ => H2O + FAD + 2 H+ + Cl- + 5-chlorohydroxyquinone (rxn20879, EC 1.14.14.-)
- NADPH + 4-Coumaroyl-CoA + FADH2 => NADP + FAD + H+ + 4-hydroxydihydrocinnamoyl-CoA (rxn21850)
- FADH2 + 2,5-Dichlorohydroquinone => FAD + 2 H+ + 2,5-DCHQ (rxn22770)
- H+ + FADH2 + 5-chlorohydroxyquinone => FAD + 5-Chloro-1,2,4-trihydroxybenzene (rxn22771)
- FADH2 + methylthioacryloyl-CoA => FAD + 3-S-methylthiopropionyl-CoA (rxn23010, EC 1.3.8.-)
- O2 + FADH2 + Styrene => H2O + FAD + (S)-2-phenyloxirane (rxn23163, EC 1.14.14.11)
- Adenine + FADH2 + 3-Methylbut-2-enal => H2O + FAD + N6-Dimethylallyladenine (rxn23963, EC 1.5.99.-, 1.5.99.12)
- Adenosine + FADH2 + 3-Methylbut-2-enal => H2O + FAD + Isopentenyl adenosine (rxn23966, EC 1.5.99.12)
- Adenine + FADH2 + 3-methyl-4-trans-hydroxy-2-butenal => H2O + FAD + Zeatin (rxn23967, EC 1.5.99.12)
- Adenine + FADH2 + 3-methyl-4-cis-hydroxy-2-butenal => H2O + FAD + cis-Zeatin (rxn23970, EC 1.5.99.12)
- Adenosine + FADH2 + 3-methyl-4-trans-hydroxy-2-butenal => H2O + FAD + trans-Zeatin riboside (rxn23971, EC 1.5.99.12)
- O2 + 4-Hydroxyphenylacetate + FADH2 => H2O + FAD + Homoprotocatechuate (rxn24966, EC 1.14.14.9)
- H+ + FADH2 + 3-Hydroxy-L-1-pyrroline-5-carboxylate => FAD + 4-hydroxy-L-proline (rxn30702)
- Adenosine + FADH2 + 3-Methylbut-2-enal => FAD + Indolepyruvate (rxn30845)
- 0.5 O2 + 1.5 ADP + 1.5 Phosphate + FADH2 => H2O + 1.5 ATP + FAD (rxn31331)
- H2O + NADP + FADH2 + Styrene oxide => NADPH + O2 + 3 ADP + FAD + Styrene (rxn31705, EC 1.14.13.-)
- FADH2 + OPC6-trans-2-enoyl-CoA => FAD + OPC6-CoA (rxn31879, EC 1.3.3.6)
- FADH2 + OPC8-trans-2-enoyl-CoA => FAD + OPC8-CoA (rxn32032, EC 1.3.3.6)
- FADH2 + OPC4-trans-2-enoyl-CoA => FAD + OPC4-CoA (rxn32146, EC 1.3.3.6)
- FADH2 + 7-Dehydrodesmosterol <=> FAD + Desmosterol (rxn34599)
- FADH2 + Electron transfer flavoprotein oxidized <=> FAD + 3 H+ + Electron transfer flavoprotein reduced (rxn34657)
- O2 + H+ + Cl- + FADH2 + 4-Dedimethylamino-4-oxo-anhydrotetracycline => 2 H2O + FAD + 4-Dedimethylamine-4-oxo-anhydro-7-Cl-tetracycline (rxn39500)
- O2 + FADH2 + 2-Naphthoic acid => H2O + FAD + 1-Hydroxy-2-naphthoate (rxn39782)
- 3 FADH2 + 4,4'-Diaponeurosporene => 3 FAD + Dehydrosqualene (rxn39847, EC 1.3.8.o)
- O2 + FADH2 + (3S)-3-Amino-3-(3-chloro-4-hydroxyphenyl)propanoyl-[peptidyl-carrier protein SgcC2] <=> H2O + FAD + 3-Amino-3-(5-chloro-3,4-dihydroxyphenyl)propanoyl-[pcp] (rxn40465, EC 1.14.14.15)
- O2 + FADH2 + 2,3,5-trichloro-6-hydroxypyridine => H2O + FAD + Cl- + 3,6-dichloropyridine-2,5-dione (rxn40884)
- O2 + H+ + HBr + FADH2 + Bmp1-monobromopyrrole-2-carboxylate <=> 2 H2O + FAD + Bmp1-dibromopyrrole-2-carboxylate (rxn40968)
- FADH2 + NAD-P-OR-NOP <=> FAD + H+ + NADH-P-OR-NOP (rxn41304, EC 1.5.1.45)
- O2 + FADH2 + Isobutylamine => H2O + FAD + H+ + N-(2-methylpropyl)hydroxylamine (rxn41338, EC 1.14.14.30)
- H2O + O2 + FADH2 + 2,3,5-trichloro-6-hydroxypyridine => FAD + 3 H+ + 3 Cl- + 3,6-dihydroxypyridine-2,5-dione (rxn41633)
- O2 + 4-Coumarate + FADH2 => H2O + FAD + Caffeate (rxn41760)
- O2 + FADH2 + Resorcin => H2O + FAD + Hydroxyquinol (rxn42158, EC 1.14.14.27)
- O2 + L-Tryptophan + H+ + Cl- + FADH2 => 2 H2O + FAD + 5-chloro-L-tryptophan (rxn42431, EC 1.14.19.58)
- O2 + H+ + Cl- + D-Tryptophan + FADH2 => 2 H2O + FAD + 6-chloro-D-tryptophan (rxn42532, EC 1.14.19.59)
- O2 + FADH2 + (3Z,5S,6E,8E,10E)-1-aminododeca-3,6,8,10-tetraen-5-ol => H2O + FAD + (1E,3S,4Z)-7-amino-1-{3-[(1E)-prop-1-en-1-yl]oxiran-2-yl}hepta-1,4-dien-3-ol (rxn43047)
- O2 + 2 FADH2 + 2,6-Dichlorohydroquinone => H2O + 2 FAD + H+ + Cl- + 6-Chlorohydroxyquinol (rxn43095)
- O2 + H+ + HBr + FADH2 + Bmp1-dibromopyrrole-2-carboxylate <=> 2 H2O + FAD + Bmp1-tribromopyrrole-2-carboxylate (rxn43226)
- O2 + H+ + Cl- + FADH2 + 2-chloro-6-(1H-pyrrol-3-yl)aniline => 2 H2O + FAD + 3-chloro-4-(2-amino-3-chlorophenyl)pyrrole (rxn43285)
- FADH2 + hydroxysqualene => H2O + FAD + Supraene (rxn43624, EC 1.17.8.1)
- FADH2 + 16S-rRNA-uracil1498 + METHYLENE-THF-GLU-N <=> FAD + THF-GLU-N + tRNA-containing-5Me-uridine54 (rxn44298, EC 2.1.1.74)
- O2 + H+ + Cl- + FADH2 + SgcC2-beta-tyrosine <=> 2 H2O + FAD + SgcC2-3-chloro-beta-tyrosine (rxn44394)
- O2 + H+ + Cl- + FADH2 + PltL-pyrrole-2-carboxylate <=> 2 H2O + FAD + PltL-Cl-pyrrole-2-carboxylate (rxn44434)
- O2 + FADH2 + Tyrosol => H2O + FAD + 3-hydroxytyrosol (rxn44674)
- O2 + FADH2 + SgcC2-3-chloro-beta-tyrosine <=> H2O + FAD + SgcC2-3-chloro-5-hydroxy-beta-tyrosine (rxn45125, EC 1.14.14.15)
- O2 + FADH2 + (1E,3S,4Z)-7-amino-1-{3-[(1E)-prop-1-en-1-yl]oxiran-2-yl}hepta-1,4-dien-3-ol => H2O + FAD + (1S,2Z)-5-amino-1-(3-{3-[(1E)-prop-1-en-1-yl]oxiran-2-yl}oxiran-2-yl)pent-2-en-1-ol (rxn45591)
- O2 + H+ + Cl- + FADH2 + PltL-Cl-pyrrole-2-carboxylate <=> 2 H2O + FAD + PltL-Cl2-pyrrole-2-carboxylate (rxn45756)
- O2 + H+ + HBr + FADH2 + Bmp1-pyrrole-2-carboxylate <=> 2 H2O + FAD + Bmp1-monobromopyrrole-2-carboxylate (rxn45851)
- O2 + L-Tryptophan + H+ + Cl- + FADH2 => 2 H2O + FAD + 6-chloro-L-tryptophan (rxn45898)
- O2 + Cl- + FADH2 + Griseophenone C => 2 H2O + FAD + Griseophenone B (rxn46601)
- 3 O2 + 3 H+ + 3 HBr + 3 FADH2 + Bmp1-pyrrole-2-carboxylate <=> 6 H2O + 3 FAD + Bmp1-tribromopyrrole-2-carboxylate (rxn47162, EC 1.14.19.57)
- O2 + H+ + Cl- + FADH2 + 8-Demethylnovobiocic acid => 2 H2O + FAD + Chlorobiocic acid (rxn47405)
- O2 + Cl- + FADH2 + Tetracycline => 2 H2O + FAD + Chlortetracycline (rxn47665, EC 1.14.19.49)
- O2 + Anthranilate + FADH2 => H2O + FAD + H+ (rxn47943, EC 1.14.14.8)
- O2 + FADH2 + 7-hydroxy-3-isocyanochromen-2-one => H2O + FAD + 6,7-dihydroxy-3-isocyanochromen-2-one (rxn47984)
- O2 + H+ + Cl- + FADH2 + melleolide F => 2 H2O + FAD + 6'-chloromelleolide F (rxn47999)
- O2 + L-Tyrosine + FADH2 => H2O + FAD + L-Dopa (rxn48031)
- O2 + 2 FADH2 + 2,4,6-Trichlorophenol => H2O + 2 FAD + Cl- + 2,6-Dichlorohydroquinone (rxn48105)
- O2 + Phenol + FADH2 => H2O + FAD + Catechol (rxn48197, EC 1.14.14.20)
- O2 + H+ + Cl- + FADH2 + 7-Chloro-L-tryptophan => 2 H2O + FAD + 6,7-dichloro-L-tryptophan (rxn48205, EC 1.14.19.60)
- 2 O2 + 2 H+ + 2 Cl- + 2 FADH2 + PltL-pyrrole-2-carboxylate <=> 4 H2O + 2 FAD + PltL-Cl2-pyrrole-2-carboxylate (rxn48303, EC 1.14.19.56)
- 2 H+ [inside] + FADH2 [inside] + 2 Reducedferredoxin [inside] <=> FAD [inside] + 2 Oxidizedferredoxin [inside] + 2 H2 [outside] (rxn48576)
- Pyruvate + FADH2 => FAD + L-Lactate (rxn48580)
- O2 + FADH2 + 3,5,6-trichloro-2(1H)-pyridinone => H2O + FAD + Cl- + 3,6-dichloropyridine-2,5-dione (rxn49468)
- O2 + FADH2 => FAD + H2O2 (rxn51125)
- FADH2 + 2-trans-nonenoyl-CoA => FAD + Nonanoyl-CoA (rxn51260)
- FADH2 + (2E)-arachidoenoyl-CoA => FAD + Icosanoyl-CoA (rxn51261)
- FADH2 + (2E)-pentadecenoyl-CoA => FAD + pentadecanoyl-CoA (rxn51262)
- FADH2 + (3E)-undec-2-enoyl-CoA => FAD + undecanoyl-CoA (rxn51263)
- FADH2 + (2E,9Z)-hexadecenoyl-CoA => FAD + 16:1-delta9-CoA (rxn51264)
- FADH2 + trans-2-heptadecenoyl-CoA => FAD + heptadecanoyl-CoA (rxn51265)
- FADH2 + (2E,9E)-octadecadienoyl-CoA => FAD + (9E)-octadec-9-enoyl-CoA (rxn51266)
- FADH2 + (2E,9Z)-octadecenoyl-CoA => FAD + Oleoyl-CoA (rxn51267)
- FADH2 + (2E,9Z,12Z)-octadecatrienoyl-CoA => FAD + Linoleoyl-CoA (rxn51268)
- FADH2 + (2E,4Z,7Z,10Z,13Z,16Z,19Z)-docosaheptaenoyl-CoA => FAD + (4Z,7Z,10Z,13Z,16Z,19Z)-Docosahexaenoyl-CoA (rxn51270)
- O2 + FADH2 + (3S)-3-amino-3-(3-chloro-4-hydroxyphenyl)propanoyl-[SgcC2 peptidyl-carrier protein] <=> H2O + FAD + H+ + (3S)-3-amino-3-(3-chloro-4,5-dihydroxyphenyl)propanoyl-[SgcC2 peptidyl-carrier protein] (rxn51406)
- 2 O2 + 2 Cl- + 2 FADH2 + (1H-pyrrole-2-carbonyl)-[peptidyl-carrier protein] <=> 4 H2O + 2 FAD + (4,5-dichloro-1H-pyrrole-2-carbonyl)-[peptidyl-carrier protein] (rxn54083)
- O2 + Cl- + FADH2 + (1H-pyrrole-2-carbonyl)-[peptidyl-carrier protein] <=> 2 H2O + FAD + (5-chloro-1H-pyrrole-2-carbonyl)-[peptidyl-carrier protein] (rxn54084)
- O2 + Cl- + FADH2 + (5-chloro-1H-pyrrole-2-carbonyl)-[peptidyl-carrier protein] <=> 2 H2O + FAD + (4,5-dichloro-1H-pyrrole-2-carbonyl)-[peptidyl-carrier protein] (rxn54085)
- 3 O2 + 3 HBr + 3 FADH2 + (1H-pyrrole-2-carbonyl)-[peptidyl-carrier protein] <=> 6 H2O + 3 FAD + (3,4,5-tribromo-1H-pyrrole-2-carbonyl)-[peptidyl-carrier protein] (rxn54102)
- O2 + HBr + FADH2 + (1H-pyrrole-2-carbonyl)-[peptidyl-carrier protein] <=> 2 H2O + FAD + (5-bromo-1H-pyrrole-2-carbonyl)-[peptidyl-carrier protein] (rxn54103)
- O2 + HBr + FADH2 + (5-bromo-1H-pyrrole-2-carbonyl)-[peptidyl-carrier protein] <=> 2 H2O + FAD + (4,5-dibromo-1H-pyrrole-2-carbonyl)-[peptidyl-carrier protein] (rxn54104)
- O2 + HBr + FADH2 + (4,5-dibromo-1H-pyrrole-2-carbonyl)-[peptidyl-carrier protein] <=> 2 H2O + FAD + (3,4,5-tribromo-1H-pyrrole-2-carbonyl)-[peptidyl-carrier protein] (rxn54105)
- O2 + Gynesine + FADH2 => FAD + (Z)-2-((N-methylformamido)methylene)-5-hydroxybutanolactone (rxn54203)
- FADH2 + Sulfur-Acceptors <=> FAD + 2 H+ + Donor-H2 (rxn54525)
- O2 + Cl- + FADH2 + ilicicolin B => 2 H2O + FAD + ilicicolin A (rxn55393)
- O2 + FADH2 + 3,6-dichloropyridine-2,5-diol => H2O + FAD + H+ + Cl- + 6-chloro-3-hydroxypyridine-2,5-dione (rxn55460)
- O2 + FADH2 + 6-chloropyridine-2,3,5-triol => H2O + FAD + H+ + Cl- + 3,6-dihydroxypyridine-2,5-dione (rxn55461)
- O2 + FADH2 + 2,4,6-Trichlorophenol => H2O + FAD + Cl- + 2,6-dichlorobenzoquinone (rxn55462)
- O2 + FADH2 + 2,6-Dichlorohydroquinone => H2O + FAD + 2 H+ + Cl- + 2-chloro-6-hydroxy-1,4-benzoquinone (rxn55463)
- 2 O2 + H+ + 2 Cl- + Sulochrin + 2 FADH2 => 4 H2O + 2 FAD + dihydrogeodin (rxn55655)
- O2 + H+ + Cl- + FADH2 + 2,4,6-trihydroxyphenylhexan-1-one => 2 H2O + FAD + (3-chloro-2,4,6-trihydroxyphenyl)hexan-1-one (rxn55666)
- O2 + Cl- + FADH2 + (3-chloro-2,4,6-trihydroxyphenyl)hexan-1-one => 2 H2O + FAD + (3,5-dichloro-2,4,6-trihydroxyphenyl)hexan-1-one (rxn55667)
- O2 + H+ + HBr + FADH2 + melleolide F => 2 H2O + FAD + 6'-bromomelleolide F (rxn56253)
- FADH2 + trans-2,3-dehydroadipyl-coA => FAD + Adipyl-CoA (rxn57269)
- O2 + H+ + Cl- + FADH2 + naphthomycin E => 2 H2O + FAD + naphthomycin A (rxn57276)
- cis-Aconitate + FADH2 => FAD + tricarballylate (rxn57859)
- Dihydropteroate + FADH2 => FAD + tetrahydropteroate (rxn57873)
- O2 + H+ + Cl- + FADH2 + (+)-premalbrancheamide => 2 H2O + FAD + (+)-isomalbrancheamide B (rxn58169)
- O2 + H+ + Cl- + FADH2 + pyrrolomycin C => 2 H2O + FAD + pyrrolomycin D (rxn58468)
- O2 + H+ + Cl- + FADH2 + (+)-premalbrancheamide => 2 H2O + FAD + (+)-malbrancheamide B (rxn58602)
- O2 + FADH2 + carbofuran phenol => H2O + FAD + 4-hydroxycarbofuran phenol (rxn58731)
- 2 O2 + H+ + 2 Cl- + 2 FADH2 + 2-(4,5-dichloro-1H-pyrrole-2-carbonyl)phenol => 4 H2O + 2 FAD + pyrrolomycin C (rxn58848)
- O2 + FADH2 + 3,6-dichloropyridine-2,5-diol => H2O + FAD + H+ + Cl- + 3-chloro-6-hydroxypyridine-2,5-dione (rxn58989)
- H+ + FADH2 + 2-chloro-6-hydroxy-1,4-benzoquinone => FAD + 6-Chlorohydroxyquinol (rxn59038)
- FADH2 + ETR-Quinones <=> FAD + ETR-Quinols (rxn59521)
- O2 + H+ + Cl- + FADH2 + ochratoxin B => 2 H2O + FAD + Ochratoxin A (rxn59700)
- O2 + H+ + Cl- + FADH2 + (+)-malbrancheamide B => 2 H2O + FAD + (+)-malbrancheamide (rxn59772)
- 2 O2 + 2 H+ + 2 Cl- + 2 FADH2 + PCP-pyrrole-2-carboxylate <=> 4 H2O + 2 FAD + (4,5-dichloro-1H-pyrrole-2-carbonyl)-[peptidyl-carrier protein] (rxn59870)
- O2 + FADH2 + sulfoquinovose => H2O + FAD + Sulfite + 6-dehydro-D-glucose (rxn59915)
- O2 + FADH2 + carbofuran phenol => H2O + FAD + 3-(2-hydroxy-2-methylpropyl)cyclohexa-3,5-diene-1,2-dione (rxn60049)
- FADH2 + sibiromycin aglycon => FAD + (5E,7S,8R)-8,11,13-trihydroxy-12-methyl-5-propylidene-3,9-diazatricyclo[8.4.0.03,7]tetradeca-1(14),10,12-trien-2-one (rxn60158)
- O2 + H+ + Cl- + FADH2 + Proansamitocin => 2 H2O + FAD + 19-Chloroproansamitocin (rxn60228)
- FADH2 + 2,6-dichlorobenzoquinone => FAD + 2,6-Dichlorohydroquinone (rxn60245)
- FADH2 + crotonobetainyl-CoA => FAD + gamma-butyrobetainyl-CoA (rxn60406)
- O2 + H+ + Cl- + FADH2 + (+)-isomalbrancheamide B => 2 H2O + FAD + (+)-malbrancheamide (rxn60536)
- O2 + FADH2 + 6-chloropyridine-2,3,5-triol => H2O + FAD + H+ + Cl- + 3,6-dihydroxypyridine-2,5-dione (rxn60711)